Pathway figure: Epithelial derived-matrix metalloproteinase (MMP9) exhibits a novel defensive role of tumor suppressor in colitis associated cancer by activating MMP9-Notch1-ARF-p53 axis
Paper: Epithelial derived-matrix metalloproteinase (MMP9) exhibits a novel defensive role of tumor suppressor in colitis associated cancer by activating MMP9-Notch1-ARF-p53 axis. Lewins Walter, et al. Oncotarget. 2017 Jan 3;8(1):364-378. PMC5352126, F7
Candidate Homo sapiens genes, from OCR of the figure and alias matching: SLC25A20, TP53, CDKN2A, MMP9, NOTCH1

Caption: Abbreviations used are: NICD, Notch1 intracellular domain; ARF, alternative reading frame; CAC, colitis associated cancer.
